Category: Lung Diseases, Obstructive
Organism: Homo sapiens
Source: DisGeNet, disease

Members (3):
- CCNO, FOXF1, NR3C1